MNXR198095: globotriaosylceramide 3-beta-N-acetylgalactosaminyltransferase

Reaction: UDP-N-acetyl-alpha-D-galactosamine (MNXM1100890) + a globotriosylceramide (MNXM1371200) = UDP (MNXM1102128) + a globoside Gb4Cer (d18:1(4E)) (MNXM1104521)
Not balanced or not checked.
Compounds:
- UDP-N-acetyl-alpha-D-galactosamine (MNXM1100890; chebi:67138), C17H25N3O17P2, charge -2, SMILES CC(=O)N[C@H]1[C@@H](OP(=O)([O-])OP(=O)([O-])OC[C@H]2O[C@@H](N3C=CC(=O)NC3=O)[C@H](O)[C@@H]2O)O[C@H](CO)[C@H](O)[C@@H]1O
- a globotriosylceramide (MNXM1371200; metacycM:D-GALACTOSYL-14-D-GALACTOSYL-14-D-), C37H66NO18*, charge 0, SMILES [*]C(=O)N[C@@H](CO[C@@H]1O[C@H](CO)[C@@H](O[C@@H]2O[C@H](CO)[C@H](O[C@H]3O[C@H](CO)[C@H](O)[C@H](O)[C@H]3O)[C@H](O)[C@H]2O)[C@H](O)[C@H]1O)[C@H](O)/C=C/CCCCCCCCCCCCC
- UDP (MNXM1102128; chebi:58223), C9H11N2O12P2, charge -3, SMILES O=C1C=CN([C@@H]2O[C@H](COP(=O)([O-])OP(=O)([O-])[O-])[C@@H](O)[C@H]2O)C(=O)N1
- a globoside Gb4Cer (d18:1(4E)) (MNXM1104521; chebi:18259), C45H79N2O23*, charge 0, SMILES [*]C(=O)N[C@@H](CO[C@@H]1O[C@H](CO)[C@@H](O[C@@H]2O[C@H](CO)[C@H](O[C@H]3O[C@H](CO)[C@H](O)[C@H](O[C@@H]4O[C@H](CO)[C@H](O)[C@H](O)[C@H]4NC(C)=O)[C@H]3O)[C@H](O)[C@H]2O)[C@H](O)[C@H]1O)[C@H](O)/C=C/CCCCCCCCCCCCC
EC numbers: 2.4.1.79 (globotriaosylceramide 3-beta-N-acetylgalactosaminyltransferase)

The same reaction in each source database:
- MetaCyc 2.4.1.79-RXN: UDP-N-acetyl-alpha-D-galactosamine + a globotriosylceramide => a globotetraosylceramide + H+ + UDP
